RHEA:12136: 2,4-dienoyl-CoA reductase [(2E)-enoyl-CoA-producing]

Enzyme classification: EC 1.3.1.34, 2,4-dienoyl-CoA reductase [(2E)-enoyl-CoA-producing]
Equation: a 4,5-saturated-(2E)-enoyl-CoA + NADP(+) = a (2E,4E)-dienoyl-CoA + NADPH + H(+)
Left side:
- a 4,5-saturated-(2E)-enoyl-CoA [4,5-saturated-trans-2-enoyl-CoA(4−)]: CHEBI:85100; formula C26H37N7O17P3SR, charge -4; SMILES *CC/C=C/C(=O)SCCNC(=O)CCNC(=O)[C@H](O)C(C)(C)COP(=O)([O-])OP(=O)([O-])OC[C@H]1O[C@@H](n2cnc3c(N)ncnc32)[C@H](O)[C@@H]1OP(=O)([O-])[O-]
- NADP(+) [NADP(3−)]: CHEBI:58349; formula C21H25N7O17P3, charge -3; SMILES NC(=O)c1ccc[n+]([C@@H]2O[C@H](COP(=O)([O-])OP(=O)([O-])OC[C@H]3O[C@@H](n4cnc5c(N)ncnc54)[C@H](OP(=O)([O-])[O-])[C@@H]3O)[C@@H](O)[C@H]2O)c1
Right side:
- a (2E,4E)-dienoyl-CoA [trans,trans-2,4-dienoyl-CoA(4−)]: CHEBI:85101; formula C26H35N7O17P3SR, charge -4; SMILES */C=C/C=C/C(=O)SCCNC(=O)CCNC(=O)[C@H](O)C(C)(C)COP(=O)([O-])OP(=O)([O-])OC[C@H]1O[C@@H](n2cnc3c(N)ncnc32)[C@H](O)[C@@H]1OP(=O)([O-])[O-]
- NADPH [NADPH(4−)]: CHEBI:57783; formula C21H26N7O17P3, charge -4; SMILES NC(=O)C1=CN([C@@H]2O[C@H](COP(=O)([O-])OP(=O)([O-])OC[C@H]3O[C@@H](n4cnc5c(N)ncnc54)[C@H](OP(=O)([O-])[O-])[C@@H]3O)[C@@H](O)[C@H]2O)C=CC1
- H(+) [hydron]: CHEBI:15378; formula H, charge 1; SMILES [H+]
Reaction SMILES (left to right): *CC/C=C/C(=O)SCCNC(=O)CCNC(=O)[C@H](O)C(C)(C)COP(=O)([O-])OP(=O)([O-])OC[C@H]1O[C@@H](N2C=NC3=C2N=CN=C3N)[C@H](O)[C@@H]1OP(=O)([O-])[O-].NC(=O)C1=CC=C[N+]([C@@H]2O[C@H](COP(=O)([O-])OP(=O)([O-])OC[C@H]3O[C@@H](N4C=NC5=C4N=CN=C5N)[C@H](OP(=O)([O-])[O-])[C@@H]3O)[C@@H](O)[C@H]2O)=C1>>*/C=C/C=C/C(=O)SCCNC(=O)CCNC(=O)[C@H](O)C(C)(C)COP(=O)([O-])OP(=O)([O-])OC[C@H]1O[C@@H](N2C=NC3=C2N=CN=C3N)[C@H](O)[C@@H]1OP(=O)([O-])[O-].NC(=O)C1=CN([C@@H]2O[C@H](COP(=O)([O-])OP(=O)([O-])OC[C@H]3O[C@@H](N4C=NC5=C4N=CN=C5N)[C@H](OP(=O)([O-])[O-])[C@@H]3O)[C@@H](O)[C@H]2O)C=CC1.[H+]
Status: approved, chemically balanced.
Gene Ontology function: GO:0008670 2,4-dienoyl-CoA reductase (NADPH) activity
Cross-references: MetaCyc RXN-20994; KEGG R04319
General form of 1 reaction(s):
- (2E)-decenoyl-CoA + NADP(+) = (2E,4E)-decadienoyl-CoA + NADPH + H(+) (RHEA:53296)

Enzymes curated in Swiss-Prot (2 proteins, 2 organisms):
- Escherichia coli (strain K12): fadH, 2,4-dienoyl-CoA reductase [(2E)-enoyl-CoA-producing] (P42593; experimental; PMID:18171025, PMID:6363415, PMID:9346310)
- Bacillus subtilis (strain 168): fadH, Probable 2,4-dienoyl-CoA reductase [(2E)-enoyl-CoA-producing] (O34717)

Literature: PMID:729581, PMID:6363415, PMID:9346310, PMID:11514237, PMID:6749495, PMID:18171025
